ditrans,tetracis-Heptaprenyl diphosphate (cpd17566) in ModelSEED biochemistry

formula C35H58O7P2, charge -2; SMILES CC(C)=CCC/C(C)=C/CC/C(C)=C/CC/C(C)=C\CC/C(C)=C\CC/C(C)=C\CC/C(C)=C\COP(=O)([O-])OP(=O)([O-])O; InChIKey LSJLEXWXRKTZAJ-KQKACQDCSA-L

Synonyms: di-trans,poly-cis-heptaprenyl diphosphate; di-trans,poly-cis-Heptaprenyl diphosphate; heptaprenyl diphosphate; heptaprenyl pyrophosphate; heptaprenyl-PP

KEGG C17436; MetaCyc CPD-9455

Formed in:
- Isopentenyldiphosphate + ditrans,tricis-Hexaprenyl diphosphate => PPi + ditrans,tetracis-Heptaprenyl diphosphate (rxn14334, EC 2.5.1.-, 2.5.1.31)
Consumed in:
- Isopentenyldiphosphate + ditrans,tetracis-Heptaprenyl diphosphate => PPi + ditrans,pentacis-Octaprenyl diphosphate (rxn14040, EC 2.5.1.-, 2.5.1.31)